Reaction: Ribose 1-phosphate <-> Ribose 5-phosphate (SABIO-RK)

Homo sapiens: phosphopentomutase (EC 5.4.2.7), PGM2L1 (Q6PCE3). Source: Molecular identification of mammalian phosphopentomutase and glucose-1,6-bisphosphate synthase, two members of the alpha-D-phosphohexomutase family (PMID 17804405).
  Ribose 1-phosphate => Ribose 5-phosphate; cofactor Glucose 1,6-bisphosphate; recombinant; pH 7.4, 30 °C; concentration(Glucose 1,6-bisphosphate) 5e-07 M, Km(Ribose 1-phosphate) 5.2e-06 ± 8e-07 M, kcat/Km(Ribose 1-phosphate) 1.7e+05 ± 2e+04 M^-1 s^-1, Vmax 1.183e-05 ± 6.667e-08 mol s^-1 g^-1, concentration(unknown compound) 0.002 mg/ml
Homo sapiens: phosphopentomutase (EC 5.4.2.7), PGM2 (Q96G03). Source: Molecular identification of mammalian phosphopentomutase and glucose-1,6-bisphosphate synthase, two members of the alpha-D-phosphohexomutase family (PMID 17804405).
  Ribose 1-phosphate => Ribose 5-phosphate; cofactor Glucose 1,6-bisphosphate; recombinant; pH 7.4, 30 °C; Km(Ribose 1-phosphate) 4.57e-05 ± 3.7e-06 M, concentration(unknown compound) 3e-05 mg/ml, kcat/Km(Ribose 1-phosphate) 2.7e+06 ± 2e+05 M^-1 s^-1, concentration(Glucose 1,6-bisphosphate) 5e-07 M, Vmax 0.001738 ± 6.167e-05 mol s^-1 g^-1
Homo sapiens: phosphopentomutase (EC 5.4.2.7), PGM2 (Q96G03). Source: Isoenzymes of phosphoglucomutase from human red blood cells: isolation and kinetic properties (PMID 2533352).
  Ribose 1-phosphate => Ribose 5-phosphate; tissue erythrocyte; cofactor Mg2+, Glucose 1,6-bisphosphate; rate law Ping Pong; pH 7.9, 37 °C; concentration(Glucose 1,6-bisphosphate) 0.00015 M, Km(Ribose 1-phosphate) 0.0008 M, concentration(Mg2+) 0.005 M, concentration(Ribose 1-phosphate) 0.002 M
  Ribose 5-phosphate => Ribose 1-phosphate; tissue erythrocyte; cofactor Mg2+, Glucose 1,6-bisphosphate; rate law Ping Pong; pH 7.9, 37 °C; Km(Ribose 5-phosphate) 0.00117 M, Km(Glucose 1,6-bisphosphate) 1.5e-06 M, concentration(Glucose 1,6-bisphosphate) 0.00015 M, Km(Mg2+) 1.5e-05 M, concentration(Ribose 5-phosphate) 0.004 M
  Ribose 5-phosphate => Ribose 1-phosphate; tissue erythrocyte; cofactor Glucose 1,6-bisphosphate, Mg2+; rate law Ping Pong; pH 7.9, 37 °C; Km(Glucose 1,6-bisphosphate) 1.3e-06 M, Km(Ribose 5-phosphate) 0.00105 M, concentration(Ribose 5-phosphate) 0.004 M, concentration(Mg2+) 0.005 M, concentration(Glucose 1,6-bisphosphate) 0.00015 M, Km(Mg2+) 1.8e-05 M
  Ribose 1-phosphate => Ribose 5-phosphate; tissue erythrocyte; cofactor Glucose 1,6-bisphosphate, Mg2+; rate law Ping Pong; pH 7.9, 37 °C; Km(Ribose 1-phosphate) 0.00095 M, concentration(Mg2+) 0.005 M, concentration(Glucose 1,6-bisphosphate) 0.00015 M, concentration(Ribose 1-phosphate) 0.002 M